Organism: Schizosaccharomyces pombe (strain 972 / ATCC 24843) (Fission yeast)

Member: Putative monoglyceride lipase, gene mgl1, UniProt O94305, EC 3.1.1.23
  Hydrolyzes glycerol monoesters of long-chain fatty acids.
  Location: Lipid droplet. Cytoplasm. Endoplasmic reticulum. Mitochondrion outer membrane
  Function: Converts monoacylglycerides (MAG) to free fatty acids and glycerol. Has a strong preference for monounsaturated monoglycerides. Required for efficient degradation of MAG, short-lived intermediates of glycerolipid metabolism which may also function as lipid signaling molecules. Controls inactivation of the signaling lipid N-palmitoylethanolamine (PEA). Involved in fatty acid ethyl ester (FAEE) catabolism. FAEEs are non-oxidative metabolites of ethanol that are transiently incorporated into lipid droplets (LDs). Their mobilization by LD-resident FAEE hydrolases facilitates a controlled metabolism of these potentially toxic lipid metabolites.
  Evidence for the pathway: by similarity

Pathway: triacylglycerol degradation (glycerolipid metabolism) in Schizosaccharomyces pombe (strain 972 / ATCC 24843) (Fission yeast).
